bromopyruvate
Mus musculus, Comparative Toxicogenomics Database, MeSH C017092

Bromopyruvate results in decreased expression of mRNA:
- Gapdh, Hk2, Ldha, Sdha, Slc2a1 (PMID 28433571)

Bromopyruvate results in decreased expression of:
- Hif1a, Mcl1 (PMID 28433571)

Bromopyruvate results in decreased expression of protein:
- Hk2, Slc2a1 (PMID 28433571)

Bromopyruvate results in increased activity of protein:
- Casp3 (PMID 28433571)

Interactions in context:
- HK2 protein results in decreased susceptibility to bromopyruvate (PMID 28433571)
- [bromopyruvate results in decreased expression of SLC2A1 protein] which results in decreased uptake of Glucose (PMID 28433571)

Effects on cell and tissue processes:
- bromopyruvate results in increased apoptotic process, in T-Lymphocytes, Cell Line, Tumor (PMID 28433571)
- alpha-cyano-4-hydroxycinnamate inhibits the reaction [bromopyruvate results in increased cell death], in T-Lymphocytes, Cell Line, Tumor (PMID 28433571)
- bromopyruvate results in increased cell death, in T-Lymphocytes, Cell Line, Tumor (PMID 28433571)
- HK2 protein affects the reaction [bromopyruvate results in increased cell death], in T-Lymphocytes, Cell Line, Tumor (PMID 28433571)
- [nickel chloride co-treated with bromopyruvate] results in decreased cell population proliferation, in Brain, Cell Line, Tumor (PMID 24577088)
- bromopyruvate promotes the reaction [Cisplatin results in decreased metabolic process], in T-Lymphocytes, Cell Line, Tumor (PMID 28433571)
- bromopyruvate results in increased necrotic cell death, in T-Lymphocytes, Cell Line, Tumor (PMID 28433571)
- bromopyruvate results in increased reactive oxygen species biosynthetic process, in T-Lymphocytes, Cell Line, Tumor (PMID 28433571)
- bromopyruvate results in increased release of cytochrome c from mitochondria, in T-Lymphocytes, Cell Line, Tumor (PMID 28433571)
